Slc44a2
Organism: Mus musculus
Protein name: Choline transporter-like protein 2

Ligands in cell-cell communication lists:
1. Choline: listed by MEBOCOST; metabolite transporter